Organism: Escherichia coli K-12 MG1655
Source: ECMDB

Proteins:
Alkaline phosphatase (phoA, b0383, P00634); Class B acid phosphatase (aphA, b4055, P0AE22); Putative carboxymethylenebutenolidase (ysgA, b3830, P56262)

Metabolites:
2,5-Dichloro-4-oxohex-2-enedioate; 2,5-Dichloro-carboxymethylenebut-2-en-4-olide; 2-Maleylacetate; Carbon dioxide; Cis-2-Chloro-4-carboxymethylenebut-2-en-1,4-olide; Cis-4-Carboxymethylenebut-2-en-4-olide; Glycolic acid; Hydroquinone; Orthophosphoric monoester; Phosphate; Pyrocatechol; Succinic acid; Trans-4-Carboxymethylenebut-2-en-4-olide; Water; cis-Acetylacrylate

Pathway: gamma-Hexachlorocyclohexane degradation (ec00361)